Relations of Homo sapiens OR5H15 in Comparative Toxicogenomics Database, through Pathway Commons

OR5H15 is affected by benzo[a]pyrene [PMID 27901495].